Top KEGG pathways for protein clusters identified by STRING analysis
Defining the interactome of the pancreas‐specific SPCA2 isoform (SPCA2C) identifies unique links to store‐operated Ca2+ entry. Petra Samardzija, et al. FEBS J. 2025 Aug 10;292(24). PMC12713332, F4

Top KEGG pathways for protein clusters identified by STRING analysis. A protein–protein interaction network of candidate SPCA2C‐interacting proteins from BioID assay was established by STRING and groups of proteins clustered using Markov Cluster Algorithm (inflation parameter = 2.2). Groups were classified based on the top KEGG pathway identified for each cluster with protein–protein interaction (PPI) enrichment P‐value < 1.0−16. Only connected proteins shown. Dashed lines indicate inter‐cluster connections. KEGG, Kyoto Encyclopedia of Genes and Genomes; STRING, Search Tool for the Retrieval of Interacting Genes/Proteins

Automatic matches of the figure's words to Homo sapiens gene names (unchecked): CLGN, YWHAQ, HSPB1, CPO, DHCR7, SNAR-E
